Organism: Homo sapiens
Source: HGNC, mainclass

Members (4):
- AKT1S1, MLST8, MTOR, RPTOR

Category: MTOR complex 1